Herpesviridae inner tegument protein
KEGG ortholog K26021
Symbol: UL37
EC: 3.5.1.-, 3.5.1.44

Pathways:
  Virion - Herpesvirus (map03266)

Functional classification:
  KEGG Orthology (KO) > Brite Hierarchies > Viral protein families > Viral proteins
  Enzymes > 3. Hydrolases > 3.5  Acting on carbon-nitrogen bonds, other than peptide bonds > 3.5.1  In linear amides > 3.5.1.44  protein-glutamine glutaminase
  Viral proteins > dsDNA viruses > Human herpes simplex virus 1/2

References:
  McGeoch DJ et al. The complete DNA sequence of the long unique region in the genome of herpes simplex virus type 1. J Gen Virol 69 ( Pt 7):1531-74 (1988) PMID:2839594
  Pasdeloup D et al. Inner tegument protein pUL37 of herpes simplex virus type 1 is involved in directing capsids to the trans-Golgi network for envelopment. J Gen Virol 91:2145-51 (2010) doi:10.1099/vir.0.022053-0
  Zhao J et al. A Viral Deamidase Targets the Helicase Domain of RIG-I to Block RNA-Induced Activation. Cell Host Microbe 20:770-784 (2016) doi:10.1016/j.chom.2016.10.011
